uracil-DNA glycosylase
KEGG ortholog K21929
Symbol: udg
EC: 3.2.2.27

[Pathways]
- Base excision repair (map03410)

[Functional classification]
- KEGG Orthology (KO) > Brite Hierarchies > Protein families: genetic information processing > DNA repair and recombination proteins
- Enzymes > 3. Hydrolases > 3.2  Glycosylases > 3.2.2  Hydrolysing N-glycosyl compounds > 3.2.2.27  uracil-DNA glycosylase
- DNA repair and recombination proteins > Prokaryotic type > SSBR (single strand breaks repair) > BER (base exicision repair) > DNA glycosylases

[Genes in model organisms]
- Mycobacterium tuberculosis H37Rv: udgB

[Cross-references]
- COG: COG1573
- GO: 0004844

[References]
- Sandigursky M and Franklin WA. Thermostable uracil-DNA glycosylase from Thermotoga maritima a member of a novel class of DNA repair enzymes. Curr Biol 9:531-4 (1999) doi:10.1016/S0960-9822(99)80237-1
- Srinath T et al. Substrate specificities and functional characterization of a thermo-tolerant uracil DNA glycosylase (UdgB) from Mycobacterium tuberculosis. DNA Repair (Amst) 6:1517-28 (2007) doi:10.1016/j.dnarep.2007.05.001
